Menaquinone biosynthesis in Vibrio cholerae serotype O1 (strain M66-2)

Class: Quinol/quinone metabolism

Member: o-succinylbenzoate synthase, gene menC (VCM66_1896), UniProt C3LNS3, EC 4.2.1.113
  (1R,6R)-6-hydroxy-2-succinyl-cyclohexa-2,4-diene-1-carboxylate = 2-succinylbenzoate + H2O [RHEA:10196]
  Cofactors: a divalent metal cation
  Evidence for the pathway: by sequence model
Member: 2-succinyl-5-enolpyruvyl-6-hydroxy-3-cyclohexene-1-carboxylate synthase, gene menD (VCM66_1899), UniProt C3LNS6, EC 2.2.1.9
  isochorismate + 2-oxoglutarate + H(+) = 5-enolpyruvoyl-6-hydroxy-2-succinyl-cyclohex-3-ene-1-carboxylate + CO2 [RHEA:25593]
  Cofactors: Mg(2+), Mn(2+), thiamine diphosphate
  Function: Catalyzes the thiamine diphosphate-dependent decarboxylation of 2-oxoglutarate and the subsequent addition of the resulting succinic semialdehyde-thiamine pyrophosphate anion to isochorismate to yield 2-succinyl-5-enolpyruvyl-6-hydroxy-3-cyclohexene-1-carboxylate (SEPHCHC).
  Evidence for the pathway: by sequence model

Sub-pathway: menaquinol from 1,4-dihydroxy-2-naphthoate
Step 2 of 2: Ubiquinone/menaquinone biosynthesis C-methyltransferase UbiE, gene ubiE (VCM66_0083), UniProt C3LPS5, EC 2.1.1.163, 2.1.1.201
  a 2-demethylmenaquinol + S-adenosyl-L-methionine = a menaquinol + S-adenosyl-L-homocysteine + H(+) [RHEA:42640]
  a 2-methoxy-6-(all-trans-polyprenyl)benzene-1,4-diol + S-adenosyl-L-methionine = a 5-methoxy-2-methyl-3-(all-trans-polyprenyl)benzene-1,4-diol + S-adenosyl-L-homocysteine + H(+) [RHEA:28286]
  Function: Methyltransferase required for the conversion of demethylmenaquinol (DMKH2) to menaquinol (MKH2) and the conversion of 2-polyprenyl-6-methoxy-1,4-benzoquinol (DDMQH2) to 2-polyprenyl-3-methyl-6-methoxy-1,4-benzoquinol (DMQH2).
  Evidence for the pathway: by sequence model
